Axitinib
Rattus norvegicus, Comparative Toxicogenomics Database, MeSH D000077784

Interactions in context:
- Axitinib inhibits the reaction [Cyclophosphamide results in increased expression of THBS1 protein] (PMID 18202011)

Effects on cell and tissue processes:
- Axitinib results in increased activation of cysteine-type endopeptidase activity involved in apoptotic process, in Hepatocytes, Cells, Cultured (PMID 29655783)
- Axitinib affects apoptotic process, in Neuroglia, Cell Line, Tumor (PMID 18202011)
- Axitinib affects cell population proliferation, in Neuroglia, Cell Line, Tumor (PMID 18202011)
- Axitinib results in decreased xenobiotic metabolic process, in Plasma (PMID 31299239)
- Axitinib results in decreased xenobiotic metabolic process, in Microsomes, Liver (PMID 31299239)
- [Axitinib results in decreased xenobiotic metabolic process] which results in decreased metabolism of Loperamide, in Microsomes, Liver (PMID 31299239)
- [Axitinib results in decreased xenobiotic metabolic process] which results in increased abundance of Loperamide, in Plasma (PMID 31299239)
- [Axitinib results in decreased xenobiotic metabolic process] which results in increased abundance of N-demethylloperamide, in Plasma (PMID 31299239)
